A KEGG ortholog group

## Pathways
- MAPK signaling pathway (map04010)
- NF-kappa B signaling pathway (map04064)
- Phagosome (map04145)
- Toll-like receptor signaling pathway (map04620)
- Hematopoietic cell lineage (map04640)
- Alcoholic liver disease (map04936)
- Shigellosis (map05131)
- Salmonella infection (map05132)
- Pertussis (map05133)
- Legionellosis (map05134)
- Amoebiasis (map05146)
- Tuberculosis (map05152)
- Transcriptional misregulation in cancer (map05202)
- Acute myeloid leukemia (map05221)
- Lipid and atherosclerosis (map05417)

## Diseases
- Asthma (H00079)

## Functional classification
- KEGG Orthology (KO) > Brite Hierarchies > Protein families: signaling and cellular processes > Exosome
- KEGG Orthology (KO) > Brite Hierarchies > Protein families: signaling and cellular processes > CD molecules
- KEGG Orthology (KO) > Brite Hierarchies > Protein families: signaling and cellular processes > Glycosylphosphatidylinositol (GPI)-anchored proteins
- Exosome > Exosomal proteins > Exosomal proteins of microglial cells
- CD molecules > Proteins
- Glycosylphosphatidylinositol (GPI)-anchored proteins > Receptors

Name of this ortholog: monocyte differentiation antigen CD14
KEGG ortholog K04391
Symbol: CD14

## Genes in model organisms
- Homo sapiens (human): CD14
- Mus musculus (house mouse): Cd14
- Rattus norvegicus (rat): Cd14

## References
- Ferrero E and Goyert SM. Nucleotide sequence of the gene encoding the monocyte differentiation antigen, CD14. Nucleic Acids Res 16:4173 (1988) PMID:2453848
- Thomas L et al. The N-terminus of CD14 acts to bind apoptotic cells and confers rapid-tethering capabilities on non-myeloid cells. PLoS One 8:e70691 (2013) doi:10.1371/journal.pone.0070691
